# 60S cytosolic large ribosomal subunit
Type: complex
Organism: Homo sapiens
Identifier: SIGNOR-C287
Members: RPLP1, RPLP2, RPLP0, RPL35A, RPL7, RPL17, RPL13, RPL10, RPL12, RPL9, RPL22, RPL4, RPL3, RPL13A, RPL35, RPL27A, RPL5, RPL21, RPL28, RPL29, RPL34, RPL14, RPL26, RPL15, RPL27, RPL37A, RPL37, RPL7A, RPL23A, RPL23, RPL30, RPL39, RPL31, RPL10A, RPL32, RPL11, RPL8, RPL41, UBA52, RPL38, RPL24, RPL36A, RPL19, RPL18A, RPL6, RPL18, RPL22L1, RPL3L, RPL36AL, RPL39L, RPL10L, RPL26L1, RPL36

Curated causal relations that act on it:
- rRNA_transcription (phenotype) up-regulates 60S cytosolic large ribosomal subunit (complex) (indirect).
  Evidence (PMID 25901680): Here we report the near-atomic structure of the human ribosome derived from high-resolution single-particle cryo-electron microscopy and atomic model building. The structure has an average resolution of 3.6 Å, reaching 2.9 Å resolution in the most stable regions.  The human ribosome (80S) has a molecular weight of 4.3 MDa: the large subunit (60S) consists of 28S, 5S and 5.8S rRNAs and 47 proteins, while the small subunit (40S) possesses a single 18S rRNA chain and 33 pro- teins.
- 48S_initiation_complex (complex: messenger RNA, EIF4B, eIF4F_complex, 43S_pre_initiation_complex) up-regulates the activity of 60S cytosolic large ribosomal subunit (complex) by binding.
  Evidence (PMID 35489072; Homo sapiens): In eukaryotes, mRNA is recruited to the 43S pre-initiation complex (43S PIC), which consists of the 40S ribosomal subunit, translation initiation factors eIF1, eIF1A, eIF3, eIF5, and a ternary complex (TC) composed of eIF2, GTP and Met-tRNAiMet. 43S PIC binds to the 5′ end of the mRNA and scans along the 5′ untranslated region (5′UTR) in the 3′ direction to find the start codon (AUG) within the context of an optimal Kozak sequence. Start codon recognition stabilizes the 48S initiation complex (48S IC), initiates dissociation of eIF1, eIF1A, eIF2 and eIF5, and promotes recruitment of the 60S ribosomal subunit to form 80S IC ready to enter the elongation cycle of protein synthesis.
- EIF6 (Eukaryotic translation initiation factor 6) up-regulates the quantity of 60S cytosolic large ribosomal subunit (complex) by binding.
  Evidence (PMID 10085284; Homo sapiens): The beta4 integrin interactor p27(BBP/eIF6) is an essential nuclear matrix protein involved in 60S ribosomal subunit assembly.
- EIF1 (Eukaryotic translation initiation factor 1) down-regulates the activity of 60S cytosolic large ribosomal subunit (complex) (indirect).
  Evidence (PMID 14600024; Homo sapiens): Binding of eIF1 to the 40S subunit would block access of the 60S
- EIF1B (Eukaryotic translation initiation factor 1b) down-regulates the activity of 60S cytosolic large ribosomal subunit (complex) (indirect).
  Evidence (PMID 14600024; Homo sapiens): Binding of eIF1 to the 40S subunit would block access of the 60S
- EIF3_complex (complex: EIF3F, EIF3D, EIF3H, EIF3G, EIF3J, EIF3B, EIF3E, EIF3I, EIF3A, EIF3M, EIF3C, EIF3K, EIF3L) down-regulates the activity of 60S cytosolic large ribosomal subunit (complex) (indirect).
  Evidence (PMID 15703437; Homo sapiens): EIF3 and, to some extent, eIF1A have been implicated in preventing reassociation of free 40S and 60S subunits and in dissociation of empty 80S ribosomes
- EIF5B (Eukaryotic translation initiation factor 5B) down-regulates the activity of 60S cytosolic large ribosomal subunit (complex) by binding.
  Evidence (PMID 30211544; Homo sapiens): eIF5B promotes ribosomal subunit joining, with the help of eIF1A. Upon subunit joining, eIF5B hydrolyzes GTP and is released together with eIF1A. We found that human eIF5 interacts with eIF5B and may help recruit eIF5B to the PIC.
- EIF6 (Eukaryotic translation initiation factor 6) down-regulates the activity of 60S cytosolic large ribosomal subunit (complex) by binding.
  Evidence (PMID 14654845; Homo sapiens): The assembly of 80S ribosomes requires joining of the 40S and 60S subunits, which is triggered by the formation of an initiation complex on the 40S subunit. This event is rate-limiting for translation, and depends on external stimuli and the status of the cell. Here we show that 60S subunits are activated by release of eIF6 (also termed p27BBP).   Loading 60S subunits with eIF6 caused a dose-dependent translational block and impairment of 80S formation, which were reversed by expression of RACK1 and stimulation of PKC in vivo and in vitro. PKC stimulation led to eIF6 phosphorylation, and mutation of a serine residue in the carboxy terminus of eIF6 impaired RACK1/PKC-mediated translational rescue.
- RQC complex (complex: LTN1, NEMF, VCP, NPLOC4, TCF25, UFD1) destabilizes 60S cytosolic large ribosomal subunit (complex) by ubiquitination.
  Evidence (PMID 30940912): The stalling of ribosomes during protein synthesis results in the production of truncated polypeptides that can have deleterious effects on cells, and therefore must be eliminated. In eukaryotes, this function is carried out by a dedicated surveillance mechanism known as ribosome-associated protein quality control (RQC).
- RPL10 (Large ribosomal subunit protein uL16) is a component of 60S cytosolic large ribosomal subunit (complex).
  Evidence (PMID 25901680; in vitro): Here we report the near-atomic structure of the human ribosome derived from high-resolution single-particle cryo-electron microscopy and atomic model building. The structure has an average resolution of 3.6 Å, reaching 2.9 Å resolution in the most stable regions.  The human ribosome (80S) has a molecular weight of 4.3 MDa: the large subunit (60S) consists of 28S, 5S and 5.8S rRNAs and 47 proteins, while the small subunit (40S) possesses a single 18S rRNA chain and 33 pro- teins.
- RPL10A (Large ribosomal subunit protein uL1) is a component of 60S cytosolic large ribosomal subunit (complex).
  Evidence (PMID 25901680; in vitro): Here we report the near-atomic structure of the human ribosome derived from high-resolution single-particle cryo-electron microscopy and atomic model building. The structure has an average resolution of 3.6 Å, reaching 2.9 Å resolution in the most stable regions.  The human ribosome (80S) has a molecular weight of 4.3 MDa: the large subunit (60S) consists of 28S, 5S and 5.8S rRNAs and 47 proteins, while the small subunit (40S) possesses a single 18S rRNA chain and 33 pro- teins.
- RPL10L (Ribosomal protein uL16-like) is a component of 60S cytosolic large ribosomal subunit (complex).
  Evidence (PMID 25901680; in vitro): Here we report the near-atomic structure of the human ribosome derived from high-resolution single-particle cryo-electron microscopy and atomic model building. The structure has an average resolution of 3.6 Å, reaching 2.9 Å resolution in the most stable regions.  The human ribosome (80S) has a molecular weight of 4.3 MDa: the large subunit (60S) consists of 28S, 5S and 5.8S rRNAs and 47 proteins, while the small subunit (40S) possesses a single 18S rRNA chain and 33 pro- teins.
- RPL11 (Large ribosomal subunit protein uL5) is a component of 60S cytosolic large ribosomal subunit (complex).
  Evidence (PMID 25901680; in vitro): Here we report the near-atomic structure of the human ribosome derived from high-resolution single-particle cryo-electron microscopy and atomic model building. The structure has an average resolution of 3.6 Å, reaching 2.9 Å resolution in the most stable regions.  The human ribosome (80S) has a molecular weight of 4.3 MDa: the large subunit (60S) consists of 28S, 5S and 5.8S rRNAs and 47 proteins, while the small subunit (40S) possesses a single 18S rRNA chain and 33 pro- teins.
- RPL12 (Large ribosomal subunit protein uL11) is a component of 60S cytosolic large ribosomal subunit (complex).
  Evidence (PMID 25901680; in vitro): Here we report the near-atomic structure of the human ribosome derived from high-resolution single-particle cryo-electron microscopy and atomic model building. The structure has an average resolution of 3.6 Å, reaching 2.9 Å resolution in the most stable regions.  The human ribosome (80S) has a molecular weight of 4.3 MDa: the large subunit (60S) consists of 28S, 5S and 5.8S rRNAs and 47 proteins, while the small subunit (40S) possesses a single 18S rRNA chain and 33 pro- teins.
- RPL13 (Large ribosomal subunit protein eL13) is a component of 60S cytosolic large ribosomal subunit (complex).
  Evidence (PMID 25901680; in vitro): Here we report the near-atomic structure of the human ribosome derived from high-resolution single-particle cryo-electron microscopy and atomic model building. The structure has an average resolution of 3.6 Å, reaching 2.9 Å resolution in the most stable regions.  The human ribosome (80S) has a molecular weight of 4.3 MDa: the large subunit (60S) consists of 28S, 5S and 5.8S rRNAs and 47 proteins, while the small subunit (40S) possesses a single 18S rRNA chain and 33 pro- teins.
- RPL13A (Large ribosomal subunit protein uL13) is a component of 60S cytosolic large ribosomal subunit (complex).
  Evidence (PMID 25901680; in vitro): Here we report the near-atomic structure of the human ribosome derived from high-resolution single-particle cryo-electron microscopy and atomic model building. The structure has an average resolution of 3.6 Å, reaching 2.9 Å resolution in the most stable regions.  The human ribosome (80S) has a molecular weight of 4.3 MDa: the large subunit (60S) consists of 28S, 5S and 5.8S rRNAs and 47 proteins, while the small subunit (40S) possesses a single 18S rRNA chain and 33 pro- teins.
- RPL14 (Large ribosomal subunit protein eL14) is a component of 60S cytosolic large ribosomal subunit (complex).
  Evidence (PMID 25901680; in vitro): Here we report the near-atomic structure of the human ribosome derived from high-resolution single-particle cryo-electron microscopy and atomic model building. The structure has an average resolution of 3.6 Å, reaching 2.9 Å resolution in the most stable regions.  The human ribosome (80S) has a molecular weight of 4.3 MDa: the large subunit (60S) consists of 28S, 5S and 5.8S rRNAs and 47 proteins, while the small subunit (40S) possesses a single 18S rRNA chain and 33 pro- teins.
- RPL15 (Large ribosomal subunit protein eL15) is a component of 60S cytosolic large ribosomal subunit (complex).
  Evidence (PMID 25901680; in vitro): Here we report the near-atomic structure of the human ribosome derived from high-resolution single-particle cryo-electron microscopy and atomic model building. The structure has an average resolution of 3.6 Å, reaching 2.9 Å resolution in the most stable regions.  The human ribosome (80S) has a molecular weight of 4.3 MDa: the large subunit (60S) consists of 28S, 5S and 5.8S rRNAs and 47 proteins, while the small subunit (40S) possesses a single 18S rRNA chain and 33 pro- teins.
- RPL17 (Large ribosomal subunit protein uL22) is a component of 60S cytosolic large ribosomal subunit (complex).
  Evidence (PMID 25901680; in vitro): Here we report the near-atomic structure of the human ribosome derived from high-resolution single-particle cryo-electron microscopy and atomic model building. The structure has an average resolution of 3.6 Å, reaching 2.9 Å resolution in the most stable regions.  The human ribosome (80S) has a molecular weight of 4.3 MDa: the large subunit (60S) consists of 28S, 5S and 5.8S rRNAs and 47 proteins, while the small subunit (40S) possesses a single 18S rRNA chain and 33 pro- teins.
- RPL18 (Large ribosomal subunit protein eL18) is a component of 60S cytosolic large ribosomal subunit (complex).
  Evidence (PMID 25901680; in vitro): Here we report the near-atomic structure of the human ribosome derived from high-resolution single-particle cryo-electron microscopy and atomic model building. The structure has an average resolution of 3.6 Å, reaching 2.9 Å resolution in the most stable regions.  The human ribosome (80S) has a molecular weight of 4.3 MDa: the large subunit (60S) consists of 28S, 5S and 5.8S rRNAs and 47 proteins, while the small subunit (40S) possesses a single 18S rRNA chain and 33 pro- teins.
- RPL18A (Large ribosomal subunit protein eL20) is a component of 60S cytosolic large ribosomal subunit (complex).
  Evidence (PMID 25901680; in vitro): Here we report the near-atomic structure of the human ribosome derived from high-resolution single-particle cryo-electron microscopy and atomic model building. The structure has an average resolution of 3.6 Å, reaching 2.9 Å resolution in the most stable regions.  The human ribosome (80S) has a molecular weight of 4.3 MDa: the large subunit (60S) consists of 28S, 5S and 5.8S rRNAs and 47 proteins, while the small subunit (40S) possesses a single 18S rRNA chain and 33 pro- teins.
- RPL19 (Large ribosomal subunit protein eL19) is a component of 60S cytosolic large ribosomal subunit (complex).
  Evidence (PMID 25901680; in vitro): Here we report the near-atomic structure of the human ribosome derived from high-resolution single-particle cryo-electron microscopy and atomic model building. The structure has an average resolution of 3.6 Å, reaching 2.9 Å resolution in the most stable regions.  The human ribosome (80S) has a molecular weight of 4.3 MDa: the large subunit (60S) consists of 28S, 5S and 5.8S rRNAs and 47 proteins, while the small subunit (40S) possesses a single 18S rRNA chain and 33 pro- teins.
- RPL21 (Large ribosomal subunit protein eL21) is a component of 60S cytosolic large ribosomal subunit (complex).
  Evidence (PMID 25901680; in vitro): Here we report the near-atomic structure of the human ribosome derived from high-resolution single-particle cryo-electron microscopy and atomic model building. The structure has an average resolution of 3.6 Å, reaching 2.9 Å resolution in the most stable regions.  The human ribosome (80S) has a molecular weight of 4.3 MDa: the large subunit (60S) consists of 28S, 5S and 5.8S rRNAs and 47 proteins, while the small subunit (40S) possesses a single 18S rRNA chain and 33 pro- teins.
- RPL22 (Large ribosomal subunit protein eL22) is a component of 60S cytosolic large ribosomal subunit (complex).
  Evidence (PMID 25901680; in vitro): Here we report the near-atomic structure of the human ribosome derived from high-resolution single-particle cryo-electron microscopy and atomic model building. The structure has an average resolution of 3.6 Å, reaching 2.9 Å resolution in the most stable regions.  The human ribosome (80S) has a molecular weight of 4.3 MDa: the large subunit (60S) consists of 28S, 5S and 5.8S rRNAs and 47 proteins, while the small subunit (40S) possesses a single 18S rRNA chain and 33 pro- teins.
- RPL22L1 (Ribosomal protein eL22-like) is a component of 60S cytosolic large ribosomal subunit (complex).
  Evidence (PMID 25901680; in vitro): Here we report the near-atomic structure of the human ribosome derived from high-resolution single-particle cryo-electron microscopy and atomic model building. The structure has an average resolution of 3.6 Å, reaching 2.9 Å resolution in the most stable regions.  The human ribosome (80S) has a molecular weight of 4.3 MDa: the large subunit (60S) consists of 28S, 5S and 5.8S rRNAs and 47 proteins, while the small subunit (40S) possesses a single 18S rRNA chain and 33 pro- teins.
- RPL23 (Large ribosomal subunit protein uL14) is a component of 60S cytosolic large ribosomal subunit (complex).
  Evidence (PMID 25901680; in vitro): Here we report the near-atomic structure of the human ribosome derived from high-resolution single-particle cryo-electron microscopy and atomic model building. The structure has an average resolution of 3.6 Å, reaching 2.9 Å resolution in the most stable regions.  The human ribosome (80S) has a molecular weight of 4.3 MDa: the large subunit (60S) consists of 28S, 5S and 5.8S rRNAs and 47 proteins, while the small subunit (40S) possesses a single 18S rRNA chain and 33 pro- teins.
- RPL23A (Large ribosomal subunit protein uL23) is a component of 60S cytosolic large ribosomal subunit (complex).
  Evidence (PMID 25901680; in vitro): Here we report the near-atomic structure of the human ribosome derived from high-resolution single-particle cryo-electron microscopy and atomic model building. The structure has an average resolution of 3.6 Å, reaching 2.9 Å resolution in the most stable regions.  The human ribosome (80S) has a molecular weight of 4.3 MDa: the large subunit (60S) consists of 28S, 5S and 5.8S rRNAs and 47 proteins, while the small subunit (40S) possesses a single 18S rRNA chain and 33 pro- teins.
- RPL24 (Large ribosomal subunit protein eL24) is a component of 60S cytosolic large ribosomal subunit (complex).
  Evidence (PMID 25901680; in vitro): Here we report the near-atomic structure of the human ribosome derived from high-resolution single-particle cryo-electron microscopy and atomic model building. The structure has an average resolution of 3.6 Å, reaching 2.9 Å resolution in the most stable regions.  The human ribosome (80S) has a molecular weight of 4.3 MDa: the large subunit (60S) consists of 28S, 5S and 5.8S rRNAs and 47 proteins, while the small subunit (40S) possesses a single 18S rRNA chain and 33 pro- teins.
- RPL26 (Large ribosomal subunit protein uL24) is a component of 60S cytosolic large ribosomal subunit (complex).
  Evidence (PMID 25901680; in vitro): Here we report the near-atomic structure of the human ribosome derived from high-resolution single-particle cryo-electron microscopy and atomic model building. The structure has an average resolution of 3.6 Å, reaching 2.9 Å resolution in the most stable regions.  The human ribosome (80S) has a molecular weight of 4.3 MDa: the large subunit (60S) consists of 28S, 5S and 5.8S rRNAs and 47 proteins, while the small subunit (40S) possesses a single 18S rRNA chain and 33 pro- teins.
- RPL26L1 (Ribosomal protein uL24-like) is a component of 60S cytosolic large ribosomal subunit (complex).
  Evidence (PMID 25901680; in vitro): Here we report the near-atomic structure of the human ribosome derived from high-resolution single-particle cryo-electron microscopy and atomic model building. The structure has an average resolution of 3.6 Å, reaching 2.9 Å resolution in the most stable regions.  The human ribosome (80S) has a molecular weight of 4.3 MDa: the large subunit (60S) consists of 28S, 5S and 5.8S rRNAs and 47 proteins, while the small subunit (40S) possesses a single 18S rRNA chain and 33 pro- teins.
- RPL27 (Large ribosomal subunit protein eL27) is a component of 60S cytosolic large ribosomal subunit (complex).
  Evidence (PMID 25901680; in vitro): Here we report the near-atomic structure of the human ribosome derived from high-resolution single-particle cryo-electron microscopy and atomic model building. The structure has an average resolution of 3.6 Å, reaching 2.9 Å resolution in the most stable regions.  The human ribosome (80S) has a molecular weight of 4.3 MDa: the large subunit (60S) consists of 28S, 5S and 5.8S rRNAs and 47 proteins, while the small subunit (40S) possesses a single 18S rRNA chain and 33 pro- teins.
- RPL27A (Large ribosomal subunit protein uL15) is a component of 60S cytosolic large ribosomal subunit (complex).
  Evidence (PMID 25901680; in vitro): Here we report the near-atomic structure of the human ribosome derived from high-resolution single-particle cryo-electron microscopy and atomic model building. The structure has an average resolution of 3.6 Å, reaching 2.9 Å resolution in the most stable regions.  The human ribosome (80S) has a molecular weight of 4.3 MDa: the large subunit (60S) consists of 28S, 5S and 5.8S rRNAs and 47 proteins, while the small subunit (40S) possesses a single 18S rRNA chain and 33 pro- teins.
- RPL28 (Large ribosomal subunit protein eL28) is a component of 60S cytosolic large ribosomal subunit (complex).
  Evidence (PMID 25901680; in vitro): Here we report the near-atomic structure of the human ribosome derived from high-resolution single-particle cryo-electron microscopy and atomic model building. The structure has an average resolution of 3.6 Å, reaching 2.9 Å resolution in the most stable regions.  The human ribosome (80S) has a molecular weight of 4.3 MDa: the large subunit (60S) consists of 28S, 5S and 5.8S rRNAs and 47 proteins, while the small subunit (40S) possesses a single 18S rRNA chain and 33 pro- teins.
- RPL29 (Large ribosomal subunit protein eL29) is a component of 60S cytosolic large ribosomal subunit (complex).
  Evidence (PMID 25901680; in vitro): Here we report the near-atomic structure of the human ribosome derived from high-resolution single-particle cryo-electron microscopy and atomic model building. The structure has an average resolution of 3.6 Å, reaching 2.9 Å resolution in the most stable regions.  The human ribosome (80S) has a molecular weight of 4.3 MDa: the large subunit (60S) consists of 28S, 5S and 5.8S rRNAs and 47 proteins, while the small subunit (40S) possesses a single 18S rRNA chain and 33 pro- teins.
- RPL3 (Large ribosomal subunit protein uL3) is a component of 60S cytosolic large ribosomal subunit (complex).
  Evidence (PMID 25901680; in vitro): Here we report the near-atomic structure of the human ribosome derived from high-resolution single-particle cryo-electron microscopy and atomic model building. The structure has an average resolution of 3.6 Å, reaching 2.9 Å resolution in the most stable regions.  The human ribosome (80S) has a molecular weight of 4.3 MDa: the large subunit (60S) consists of 28S, 5S and 5.8S rRNAs and 47 proteins, while the small subunit (40S) possesses a single 18S rRNA chain and 33 pro- teins.
- RPL30 (Large ribosomal subunit protein eL30) is a component of 60S cytosolic large ribosomal subunit (complex).
  Evidence (PMID 25901680; in vitro): Here we report the near-atomic structure of the human ribosome derived from high-resolution single-particle cryo-electron microscopy and atomic model building. The structure has an average resolution of 3.6 Å, reaching 2.9 Å resolution in the most stable regions.  The human ribosome (80S) has a molecular weight of 4.3 MDa: the large subunit (60S) consists of 28S, 5S and 5.8S rRNAs and 47 proteins, while the small subunit (40S) possesses a single 18S rRNA chain and 33 pro- teins.
- RPL31 (Large ribosomal subunit protein eL31) is a component of 60S cytosolic large ribosomal subunit (complex).
  Evidence (PMID 25901680; in vitro): Here we report the near-atomic structure of the human ribosome derived from high-resolution single-particle cryo-electron microscopy and atomic model building. The structure has an average resolution of 3.6 Å, reaching 2.9 Å resolution in the most stable regions.  The human ribosome (80S) has a molecular weight of 4.3 MDa: the large subunit (60S) consists of 28S, 5S and 5.8S rRNAs and 47 proteins, while the small subunit (40S) possesses a single 18S rRNA chain and 33 pro- teins.
- RPL32 (Large ribosomal subunit protein eL32) is a component of 60S cytosolic large ribosomal subunit (complex).
  Evidence (PMID 25901680; in vitro): Here we report the near-atomic structure of the human ribosome derived from high-resolution single-particle cryo-electron microscopy and atomic model building. The structure has an average resolution of 3.6 Å, reaching 2.9 Å resolution in the most stable regions.  The human ribosome (80S) has a molecular weight of 4.3 MDa: the large subunit (60S) consists of 28S, 5S and 5.8S rRNAs and 47 proteins, while the small subunit (40S) possesses a single 18S rRNA chain and 33 pro- teins.
- RPL34 (Large ribosomal subunit protein eL34) is a component of 60S cytosolic large ribosomal subunit (complex).
  Evidence (PMID 25901680; in vitro): Here we report the near-atomic structure of the human ribosome derived from high-resolution single-particle cryo-electron microscopy and atomic model building. The structure has an average resolution of 3.6 Å, reaching 2.9 Å resolution in the most stable regions.  The human ribosome (80S) has a molecular weight of 4.3 MDa: the large subunit (60S) consists of 28S, 5S and 5.8S rRNAs and 47 proteins, while the small subunit (40S) possesses a single 18S rRNA chain and 33 pro- teins.
- RPL35 (Large ribosomal subunit protein uL29) is a component of 60S cytosolic large ribosomal subunit (complex).
  Evidence (PMID 25901680; in vitro): Here we report the near-atomic structure of the human ribosome derived from high-resolution single-particle cryo-electron microscopy and atomic model building. The structure has an average resolution of 3.6 Å, reaching 2.9 Å resolution in the most stable regions.  The human ribosome (80S) has a molecular weight of 4.3 MDa: the large subunit (60S) consists of 28S, 5S and 5.8S rRNAs and 47 proteins, while the small subunit (40S) possesses a single 18S rRNA chain and 33 pro- teins.
- RPL35A (Large ribosomal subunit protein eL33) is a component of 60S cytosolic large ribosomal subunit (complex).
  Evidence (PMID 25901680; in vitro): Here we report the near-atomic structure of the human ribosome derived from high-resolution single-particle cryo-electron microscopy and atomic model building. The structure has an average resolution of 3.6 Å, reaching 2.9 Å resolution in the most stable regions.  The human ribosome (80S) has a molecular weight of 4.3 MDa: the large subunit (60S) consists of 28S, 5S and 5.8S rRNAs and 47 proteins, while the small subunit (40S) possesses a single 18S rRNA chain and 33 pro- teins.
- RPL36 (Large ribosomal subunit protein eL36) is a component of 60S cytosolic large ribosomal subunit (complex).
  Evidence (PMID 25901680; in vitro): Here we report the near-atomic structure of the human ribosome derived from high-resolution single-particle cryo-electron microscopy and atomic model building. The structure has an average resolution of 3.6 Å, reaching 2.9 Å resolution in the most stable regions.  The human ribosome (80S) has a molecular weight of 4.3 MDa: the large subunit (60S) consists of 28S, 5S and 5.8S rRNAs and 47 proteins, while the small subunit (40S) possesses a single 18S rRNA chain and 33 pro- teins.
- RPL36A (Large ribosomal subunit protein eL42) is a component of 60S cytosolic large ribosomal subunit (complex).
  Evidence (PMID 25901680; in vitro): Here we report the near-atomic structure of the human ribosome derived from high-resolution single-particle cryo-electron microscopy and atomic model building. The structure has an average resolution of 3.6 Å, reaching 2.9 Å resolution in the most stable regions.  The human ribosome (80S) has a molecular weight of 4.3 MDa: the large subunit (60S) consists of 28S, 5S and 5.8S rRNAs and 47 proteins, while the small subunit (40S) possesses a single 18S rRNA chain and 33 pro- teins.
- RPL36AL (Ribosomal protein eL42-like) is a component of 60S cytosolic large ribosomal subunit (complex).
  Evidence (PMID 25901680; in vitro): Here we report the near-atomic structure of the human ribosome derived from high-resolution single-particle cryo-electron microscopy and atomic model building. The structure has an average resolution of 3.6 Å, reaching 2.9 Å resolution in the most stable regions.  The human ribosome (80S) has a molecular weight of 4.3 MDa: the large subunit (60S) consists of 28S, 5S and 5.8S rRNAs and 47 proteins, while the small subunit (40S) possesses a single 18S rRNA chain and 33 pro- teins.
- RPL37 (Large ribosomal subunit protein eL37) is a component of 60S cytosolic large ribosomal subunit (complex).
  Evidence (PMID 25901680; in vitro): Here we report the near-atomic structure of the human ribosome derived from high-resolution single-particle cryo-electron microscopy and atomic model building. The structure has an average resolution of 3.6 Å, reaching 2.9 Å resolution in the most stable regions.  The human ribosome (80S) has a molecular weight of 4.3 MDa: the large subunit (60S) consists of 28S, 5S and 5.8S rRNAs and 47 proteins, while the small subunit (40S) possesses a single 18S rRNA chain and 33 pro- teins.
- RPL37A (Large ribosomal subunit protein eL43) is a component of 60S cytosolic large ribosomal subunit (complex).
  Evidence (PMID 25901680; in vitro): Here we report the near-atomic structure of the human ribosome derived from high-resolution single-particle cryo-electron microscopy and atomic model building. The structure has an average resolution of 3.6 Å, reaching 2.9 Å resolution in the most stable regions.  The human ribosome (80S) has a molecular weight of 4.3 MDa: the large subunit (60S) consists of 28S, 5S and 5.8S rRNAs and 47 proteins, while the small subunit (40S) possesses a single 18S rRNA chain and 33 pro- teins.
- RPL38 (Large ribosomal subunit protein eL38) is a component of 60S cytosolic large ribosomal subunit (complex).
  Evidence (PMID 25901680; in vitro): Here we report the near-atomic structure of the human ribosome derived from high-resolution single-particle cryo-electron microscopy and atomic model building. The structure has an average resolution of 3.6 Å, reaching 2.9 Å resolution in the most stable regions.  The human ribosome (80S) has a molecular weight of 4.3 MDa: the large subunit (60S) consists of 28S, 5S and 5.8S rRNAs and 47 proteins, while the small subunit (40S) possesses a single 18S rRNA chain and 33 pro- teins.
- RPL39 (Large ribosomal subunit protein eL39) is a component of 60S cytosolic large ribosomal subunit (complex).
  Evidence (PMID 25901680; in vitro): Here we report the near-atomic structure of the human ribosome derived from high-resolution single-particle cryo-electron microscopy and atomic model building. The structure has an average resolution of 3.6 Å, reaching 2.9 Å resolution in the most stable regions.  The human ribosome (80S) has a molecular weight of 4.3 MDa: the large subunit (60S) consists of 28S, 5S and 5.8S rRNAs and 47 proteins, while the small subunit (40S) possesses a single 18S rRNA chain and 33 pro- teins.
- RPL39L (Ribosomal protein eL39-like 2) is a component of 60S cytosolic large ribosomal subunit (complex).
  Evidence (PMID 25901680; in vitro): Here we report the near-atomic structure of the human ribosome derived from high-resolution single-particle cryo-electron microscopy and atomic model building. The structure has an average resolution of 3.6 Å, reaching 2.9 Å resolution in the most stable regions.  The human ribosome (80S) has a molecular weight of 4.3 MDa: the large subunit (60S) consists of 28S, 5S and 5.8S rRNAs and 47 proteins, while the small subunit (40S) possesses a single 18S rRNA chain and 33 pro- teins.
- RPL3L (Ribosomal protein uL3-like) is a component of 60S cytosolic large ribosomal subunit (complex).
  Evidence (PMID 25901680; in vitro): Here we report the near-atomic structure of the human ribosome derived from high-resolution single-particle cryo-electron microscopy and atomic model building. The structure has an average resolution of 3.6 Å, reaching 2.9 Å resolution in the most stable regions.  The human ribosome (80S) has a molecular weight of 4.3 MDa: the large subunit (60S) consists of 28S, 5S and 5.8S rRNAs and 47 proteins, while the small subunit (40S) possesses a single 18S rRNA chain and 33 pro- teins.
- RPL4 (Large ribosomal subunit protein uL4) is a component of 60S cytosolic large ribosomal subunit (complex).
  Evidence (PMID 25901680; in vitro): Here we report the near-atomic structure of the human ribosome derived from high-resolution single-particle cryo-electron microscopy and atomic model building. The structure has an average resolution of 3.6 Å, reaching 2.9 Å resolution in the most stable regions.  The human ribosome (80S) has a molecular weight of 4.3 MDa: the large subunit (60S) consists of 28S, 5S and 5.8S rRNAs and 47 proteins, while the small subunit (40S) possesses a single 18S rRNA chain and 33 pro- teins.
- RPL41 (Small ribosomal subunit protein eS32) is a component of 60S cytosolic large ribosomal subunit (complex).
  Evidence (PMID 25901680; in vitro): Here we report the near-atomic structure of the human ribosome derived from high-resolution single-particle cryo-electron microscopy and atomic model building. The structure has an average resolution of 3.6 Å, reaching 2.9 Å resolution in the most stable regions.  The human ribosome (80S) has a molecular weight of 4.3 MDa: the large subunit (60S) consists of 28S, 5S and 5.8S rRNAs and 47 proteins, while the small subunit (40S) possesses a single 18S rRNA chain and 33 pro- teins.
- RPL5 (Large ribosomal subunit protein uL18) is a component of 60S cytosolic large ribosomal subunit (complex).
  Evidence (PMID 25901680; in vitro): Here we report the near-atomic structure of the human ribosome derived from high-resolution single-particle cryo-electron microscopy and atomic model building. The structure has an average resolution of 3.6 Å, reaching 2.9 Å resolution in the most stable regions.  The human ribosome (80S) has a molecular weight of 4.3 MDa: the large subunit (60S) consists of 28S, 5S and 5.8S rRNAs and 47 proteins, while the small subunit (40S) possesses a single 18S rRNA chain and 33 pro- teins.
- RPL6 (Large ribosomal subunit protein eL6) is a component of 60S cytosolic large ribosomal subunit (complex).
  Evidence (PMID 25901680; in vitro): Here we report the near-atomic structure of the human ribosome derived from high-resolution single-particle cryo-electron microscopy and atomic model building. The structure has an average resolution of 3.6 Å, reaching 2.9 Å resolution in the most stable regions.  The human ribosome (80S) has a molecular weight of 4.3 MDa: the large subunit (60S) consists of 28S, 5S and 5.8S rRNAs and 47 proteins, while the small subunit (40S) possesses a single 18S rRNA chain and 33 pro- teins.
- RPL7 (Large ribosomal subunit protein uL30) is a component of 60S cytosolic large ribosomal subunit (complex).
  Evidence (PMID 25901680; in vitro): Here we report the near-atomic structure of the human ribosome derived from high-resolution single-particle cryo-electron microscopy and atomic model building. The structure has an average resolution of 3.6 Å, reaching 2.9 Å resolution in the most stable regions.  The human ribosome (80S) has a molecular weight of 4.3 MDa: the large subunit (60S) consists of 28S, 5S and 5.8S rRNAs and 47 proteins, while the small subunit (40S) possesses a single 18S rRNA chain and 33 pro- teins.
- RPL7A (Large ribosomal subunit protein eL8) is a component of 60S cytosolic large ribosomal subunit (complex).
  Evidence (PMID 25901680; in vitro): Here we report the near-atomic structure of the human ribosome derived from high-resolution single-particle cryo-electron microscopy and atomic model building. The structure has an average resolution of 3.6 Å, reaching 2.9 Å resolution in the most stable regions.  The human ribosome (80S) has a molecular weight of 4.3 MDa: the large subunit (60S) consists of 28S, 5S and 5.8S rRNAs and 47 proteins, while the small subunit (40S) possesses a single 18S rRNA chain and 33 pro- teins.
- RPL8 (Large ribosomal subunit protein uL2) is a component of 60S cytosolic large ribosomal subunit (complex).
  Evidence (PMID 25901680; in vitro): Here we report the near-atomic structure of the human ribosome derived from high-resolution single-particle cryo-electron microscopy and atomic model building. The structure has an average resolution of 3.6 Å, reaching 2.9 Å resolution in the most stable regions.  The human ribosome (80S) has a molecular weight of 4.3 MDa: the large subunit (60S) consists of 28S, 5S and 5.8S rRNAs and 47 proteins, while the small subunit (40S) possesses a single 18S rRNA chain and 33 pro- teins.
- RPL9 (Large ribosomal subunit protein uL6) is a component of 60S cytosolic large ribosomal subunit (complex).
  Evidence (PMID 25901680; in vitro): Here we report the near-atomic structure of the human ribosome derived from high-resolution single-particle cryo-electron microscopy and atomic model building. The structure has an average resolution of 3.6 Å, reaching 2.9 Å resolution in the most stable regions.  The human ribosome (80S) has a molecular weight of 4.3 MDa: the large subunit (60S) consists of 28S, 5S and 5.8S rRNAs and 47 proteins, while the small subunit (40S) possesses a single 18S rRNA chain and 33 pro- teins.
- RPLP0 (Large ribosomal subunit protein uL10) is a component of 60S cytosolic large ribosomal subunit (complex).
  Evidence (PMID 25901680; in vitro): Here we report the near-atomic structure of the human ribosome derived from high-resolution single-particle cryo-electron microscopy and atomic model building. The structure has an average resolution of 3.6 Å, reaching 2.9 Å resolution in the most stable regions.  The human ribosome (80S) has a molecular weight of 4.3 MDa: the large subunit (60S) consists of 28S, 5S and 5.8S rRNAs and 47 proteins, while the small subunit (40S) possesses a single 18S rRNA chain and 33 pro- teins.
- RPLP1 (Large ribosomal subunit protein P1) is a component of 60S cytosolic large ribosomal subunit (complex).
  Evidence (PMID 25901680; in vitro): Here we report the near-atomic structure of the human ribosome derived from high-resolution single-particle cryo-electron microscopy and atomic model building. The structure has an average resolution of 3.6 Å, reaching 2.9 Å resolution in the most stable regions.  The human ribosome (80S) has a molecular weight of 4.3 MDa: the large subunit (60S) consists of 28S, 5S and 5.8S rRNAs and 47 proteins, while the small subunit (40S) possesses a single 18S rRNA chain and 33 pro- teins.
- RPLP2 (Large ribosomal subunit protein P2) is a component of 60S cytosolic large ribosomal subunit (complex).
  Evidence (PMID 25901680; in vitro): Here we report the near-atomic structure of the human ribosome derived from high-resolution single-particle cryo-electron microscopy and atomic model building. The structure has an average resolution of 3.6 Å, reaching 2.9 Å resolution in the most stable regions.  The human ribosome (80S) has a molecular weight of 4.3 MDa: the large subunit (60S) consists of 28S, 5S and 5.8S rRNAs and 47 proteins, while the small subunit (40S) possesses a single 18S rRNA chain and 33 pro- teins.
- UBA52 (Ubiquitin-ribosomal protein eL40 fusion protein) is a component of 60S cytosolic large ribosomal subunit (complex).
  Evidence (PMID 25901680; in vitro): Here we report the near-atomic structure of the human ribosome derived from high-resolution single-particle cryo-electron microscopy and atomic model building. The structure has an average resolution of 3.6 Å, reaching 2.9 Å resolution in the most stable regions.  The human ribosome (80S) has a molecular weight of 4.3 MDa: the large subunit (60S) consists of 28S, 5S and 5.8S rRNAs and 47 proteins, while the small subunit (40S) possesses a single 18S rRNA chain and 33 pro- teins.